gelatinase A (EC 3.4.24.24): catalytic mechanism

Matrix metalloprotease 2 (MMP 2), sourced from Homo sapiens cleaves gelatin type I and collagen types IV, V, VII and X. It specifically cleaves the collagen-like sequence Pro-Gln-Gly-|-Ile-Ala-Gly-Gln. MMP 2 belongs to a family of matrix metalloproteases (MMPs), zinc and calcium dependent enzymes responsible for the metabolism of extracellular matrix proteins. This includes normal tissue-remodelling processes such as wound healing, pregnancy and angiogenesis. Under physiological conditions, in addition to the regulated proteolysis of precursors to active form, the enzymes are also controlled by endogenous inhibitors (TIMPs).
Reference protein: 72 kDa type IV collagenase, MMP2 (P08253) of Homo sapiens (Human)
Reaction: Gly-Ile (CHEBI:73907) + water (CHEBI:15377) => glycine (CHEBI:15428) + isoleucine (CHEBI:24898)

Mechanism proposal 1 (rating 3 of 3): The water molecule coordinated to the zinc in the reactant centre becomes polarised between the glutamate base and the zinc Lewis acid in the Glu-H2O-Zn bridge. When the substrate binds, the polarised water molecule performs nucleophilic attack on the peptide carbon. The glutamate abstracts the proton from the water, shuttling it towards the nitrogen atom of the scissile amide. The tetrahedral intermediate formed is bidentately coordinated to the zinc atom, which stabilises it. It may also be stabilised electrostatically by an additional water molecule. The tetrahedral intermediate collapses, releasing the amine product. The carboxylate product is then released and water molecule uptake occurs.
Step 1. 
References: Catalytic Mechanism of Matrix Metalloproteinases: Two-Layered ONIOM Study (PMID:12401069); Matrix metalloproteases: variations on a theme (PMID:9785958); Methodological aspects of QM/MM calculations: A case study on matrix metalloproteinase-2. (PMID:27140531); Mechanism of proteolysis in matrix metalloproteinase-2 revealed by QM/MM modeling. (PMID:26132652); Mapping intermolecular interactions and active site conformations: from human MMP-1 crystal structure to molecular dynamics free energy calculations. (PMID:26886688); Structural basis for matrix metalloproteinase-2 (MMP-2)-selective inhibitory action of β-amyloid precursor protein-derived inhibitor. (PMID:21813640)

Catalytic residues:
- His413 (His211 in PDB 1qib chain A, CATH 3.40.390.10): metal ligand
- His403 (His201 in PDB 1qib chain A, CATH 3.40.390.10): metal ligand
- His407 (His205 in PDB 1qib chain A, CATH 3.40.390.10): metal ligand
- Glu404 (Glu202 in PDB 1qib chain A, CATH 3.40.390.10): proton shuttle (general acid/base)
